Organism: Staphylococcus aureus (strain USA300)

Sub-pathway: (R)-pantoate from 3-methyl-2-oxobutanoate
Step 1 of 2: 3-methyl-2-oxobutanoate hydroxymethyltransferase, gene panB (SAUSA300_2534), UniProt Q2FDR0, EC 2.1.2.11
  (6R)-5,10-methylene-5,6,7,8-tetrahydrofolate + 3-methyl-2-oxobutanoate + H2O = 2-dehydropantoate + (6S)-5,6,7,8-tetrahydrofolate [RHEA:11824]
  Cofactors: Mg(2+)
  Location: Cytoplasm
  Evidence for the pathway: by sequence model

Sub-pathway: beta-alanine from L-aspartate
Step 1 of 1: Aspartate 1-decarboxylase, gene panD (SAUSA300_2532), UniProt Q2FDR2, EC 4.1.1.11
  L-aspartate + H(+) = beta-alanine + CO2 [RHEA:19497]
  Cofactors: pyruvate
  Location: Cytoplasm
  Evidence for the pathway: by sequence model

Sub-pathway: (R)-pantothenate from (R)-pantoate and beta-alanine
Step 1 of 1: Pantothenate synthetase, gene panC (SAUSA300_2533), UniProt Q2FDR1, EC 6.3.2.1
  (R)-pantoate + beta-alanine + ATP = (R)-pantothenate + AMP + diphosphate + H(+) [RHEA:10912]
  Location: Cytoplasm
  Evidence for the pathway: by sequence model

Pathway: (R)-pantothenate biosynthesis (cofactor biosynthesis) in Staphylococcus aureus (strain USA300).
